Target: HTR3A+HTR3B+HTR3C+HTR3D
Organism: Homo sapiens
Identifier: complex of O95264_P46098_Q70Z44_Q8WXA8

Regulation collected from pathway and interaction resources:
1. Signalling regulators without a cited paper, each acts on HTR3A+HTR3B+HTR3C+HTR3D: SLC18A1+TPH1, SLC18A1+TPH2, SLC18A2+TPH1, SLC18A2+TPH2, SLC6A4+TPH1, SLC6A4+TPH2 [CellPhoneDB]

Intercellular roles and location: cell surface, ion channel, plasma membrane, receptor, transmembrane, transporter